ALP1 (SGD:S000005214)
Organism: Saccharomyces cerevisiae S288C
Type: Gene Ontology causal activity model

Annotated activities:
- ALP1 has basic amino acid transmembrane transporter activity [direct assay: PMID 10654085]
- ALP1 acts in basic amino acid transport [direct assay: PMID 10654085]
Other statements:
- ALP1 (located in endoplasmic reticulum) [high throughput direct assay: PMID 26928762]